Hydrogen sulfide biosynthesis in Rhizobium leguminosarum bv. trifolii (strain WSM2304)

Class: Sulfur metabolism

Sub-pathway: sulfite from sulfate
Step 1 of 3: Sulfate adenylyltransferase subunit 2, gene cysD (Rleg2_0770), UniProt B5ZUF6, EC 2.7.7.4
  sulfate + ATP + H(+) = adenosine 5'-phosphosulfate + diphosphate [RHEA:18133]
  Evidence for the pathway: by sequence model
